Regulon: AscG regulon
Organism: Citrobacter koseri ATCC BAA-895
Source: RegPrecise 3
Regulator type: Transcription factor
Regulation mode: repressor
Size: 5 genes in 3 operons
Method: comparative genomics reconstruction; positions are relative to the first gene's start codon
Biological process: Beta-glucosides utilization; Cellobiose utilization
Effector: Cellobiose-6-phosphate; Beta-glucoside-6-phosphate
Regulator family: LacI
Regulator locus tag: CKO_04069
Regulog: AscG - Enterobacteriales

Regulated operons:
Operon celA2-celC2
  Site: TACTGCAACCGGTTTCAGTT at -117 (score 5.6)
  celA2 (CKO_02999): PTS system, cellobiose-specific IIB component (EC 2.7.1.69)
  celC2 (CKO_03000): PTS system, cellobiose-specific IIA component (EC 2.7.1.69)
Operon ascG
  Site: ATAGGAAACCGGTTCCACAA at -172 (score 6.7)
  ascG (CKO_04069): Transcriptional repressor of arbutine, salicine, cellibiose utilization, LacI family
Operon ascF-ascB
  Site: TTGTGGAACCGGTTTCCTAT at -103 (score 5.1)
  ascF (CKO_04070): PTS system, arbutin-, cellobiose-, and salicin-specific IIBC component (EC 2.7.1.69)
  ascB (CKO_04071): 6-phospho-beta-glucosidase ascB (EC 3.2.1.86)
